MNXR193252: aldehyde ferredoxin oxidoreductase

Reaction: 2 a reduced ferredoxin [iron-sulfur] cluster + 3 H(+) + acetate = 2 an oxidized ferredoxin [iron-sulfur] cluster + acetaldehyde + H2O
Mass and charge balanced.
EC numbers: 1.2.7.5 (aldehyde ferredoxin oxidoreductase)

The same reaction in each source database:
- MetaCyc RXN-21603: acetaldehyde + H2O + 2 an oxidized ferredoxin [iron-sulfur] cluster => acetate + 3 H+ + 2 a reduced ferredoxin [iron-sulfur] cluster
